Organism: Homo sapiens

Regulation collected from pathway and interaction resources:
1. SGK1 (Serine/threonine-protein kinase Sgk1) activates [this gene product] [HPRD, KEGG, NetworKIN, PhosphoPoint, PhosphoSite, REACH, dbPTM, phosphoELM; PMID 12684516, 12878206, 17570479, 8621594, 29352074]
2. SRC (Proto-oncogene tyrosine-protein kinase Src) inhibits [this gene product] [PhosphoSite, REACH, SIGNOR, iPTMnet; PMID 11719519, 12217858, 12556363, 25589264]
3. PRKCA (Protein kinase C alpha type) inhibits [this gene product] [HPRD, PhosphoSite, SIGNOR, iPTMnet; PMID 12221079, 18547545, 22139477]
4. SGK2 (Serine/threonine-protein kinase Sgk2) acts on [this gene product] [HPRD, PhosphoPoint, PhosphoSite, phosphoELM; PMID 12878206, 8621594]
5. SGK3 (Serine/threonine-protein kinase Sgk3) acts on [this gene product] [HPRD, PhosphoPoint, PhosphoSite, phosphoELM; PMID 12878206, 8621594]
6. PRKCD (Protein kinase C delta type) activates [this gene product] [HPRD, PhosphoPoint, PhosphoSite, SIGNOR, iPTMnet; PMID 8621594]
7. Signalling regulators without a cited paper, each activates [this gene product]: LTK [Wang]
8. Signalling regulators without a cited paper, each inhibits [this gene product]: WNK1 [Wang]
9. Phosphorylation at Ser4 by PRKCA [HPRD, PhosphoSite]
10. Phosphorylation at Ser25 by SGK1 [KEA; PMID 12878206, 8621594]; SGK2 [KEA; PMID 12878206, 8621594]; SGK3 [KEA; PMID 12878206, 8621594]
11. Phosphorylation at Ser42 by SGK1 [KEA; PMID 12878206, 8621594]; SGK2 [KEA; PMID 12878206, 8621594]; SGK3 [KEA; PMID 12878206, 8621594]
12. Phosphorylation at Ser44 by SGK1 [HPRD, KEA, PhosphoSite, REACH, dbPTM, phosphoELM; PMID 12878206, 17570479, 8621594, 29352074, 12684516]; SGK2 [HPRD, KEA, PhosphoSite, phosphoELM; PMID 12878206, 8621594]; SGK3 [HPRD, KEA, PhosphoSite, phosphoELM; PMID 12878206, 8621594]
13. Phosphorylation at Ser164 by PRKCD [HPRD, KEA; PMID 8621594]
14. Phosphorylation at Ser181 by PRKCD [KEA; PMID 8621594]
15. Phosphorylation at Ser183 by PRKCD [HPRD, KEA, PhosphoSite; PMID 8621594]
16. Phosphorylation at Thr193 by PRKCA [PhosphoSite, SIGNOR; PMID 22139477]
17. Phosphorylation at Ser201 by PRKCA [HPRD, PhosphoSite]
18. Phosphorylation at Tyr337 by SRC [PhosphoSite, REACH, SIGNOR; PMID 12217858, 12556363, 25589264]
19. Binding partners, no direction known: NHERF1 [HPRD, Lit-BM-17; PMID 14604981]; NHERF2 [HPRD, Lit-BM-17; PMID 14604981]

Intercellular roles and location: ion channel, peripheral, plasma membrane, receptor, transmembrane, transmembrane predicted, transporter

Target: KCNJ1
Identifier: P48048
Protein name: ATP-sensitive inward rectifier potassium channel 1